RENBP (Homo sapiens): relations recorded in Comparative Toxicogenomics Database
Gene-to-gene relations here were derived automatically, often by joining two papers through a shared chemical. They need not mean that one gene acts on the other.

RENBP has its expression controlled by INS [PMID 28628672].
RENBP is affected by 2-palmitoylglycerol [PMID 37199045]; 3-isobutyl-1-methyl-7H-xanthine [PMID 28628672]; 4,4'-sulfonyldiphenol [PMID 28628672]; 5-aza-2'-deoxycytidine [PMID 23300844]; Arsenic [PMID 32525701]; FR900359 [PMID 37730182]; N(alpha)-methyl-L-tryptophan [PMID 31054353]; N-methyl-4-phenylpyridinium [PMID 24810058]; acrylamide [PMID 32763439]; all-trans-retinoic acid [PMID 33167477]; aristolochic acid A [PMID 33212167]; benzo[a]pyrene [PMID 27901495, 30157460]; benzo[e]pyrene [PMID 30157460]; bis(2-ethylhexyl) phthalate [PMID 31163220]; bisphenol A [PMID 25181051, 27685785, 29275510, 30903817]; cisplatin [PMID 23300844]; dexamethasone [PMID 28628672]; dibutyl phthalate [PMID 28973377]; hydrogen peroxide [PMID 18951874]; indometacin [PMID 28628672]; methamphetamine [PMID 25290377]; methapyrilene [PMID 30157460]; ozone [PMID 35430440]; perfluorooctanoic acid [PMID 36326898]; sunitinib [PMID 31533062].
RENBP is affected by temozolomide [PMID 31758290]; triclosan [PMID 30510588]; tris(2-butoxyethyl) phosphate [PMID 29024780]; urethane [PMID 28818685]; valproic acid [PMID 29154799].